Drug: Pramoxine hydrochloride (USP)
KEGG drug D00739
Also called: Pramocaine hydrochloride; Tronothane (TN)

Properties
- Formula: C17H27NO3. HCl
- Exact mass: 329.1758
- Mol weight: 329.86

Efficacy
- Analgesic (topical), Anesthetic (topical)

Targets
- SCN1A
- SCN2A
- SCN3A
- SCN4A
- SCN5A
- SCN8A
- SCN9A
- SCN10A
- SCN11A

Pathways of the targets
- Dopaminergic synapse (hsa04728)

Classification
- Anatomical Therapeutic Chemical (ATC) classification > C CARDIOVASCULAR SYSTEM > C05 VASOPROTECTIVES > C05A AGENTS FOR TREATMENT OF HEMORRHOIDS AND ANAL FISSURES FOR TOPICAL USE > C05AD Local anesthetics > C05AD07 Pramocaine
- Anatomical Therapeutic Chemical (ATC) classification > D DERMATOLOGICALS > D04 ANTIPRURITICS, INCL. ANTIHISTAMINES, ANESTHETICS, ETC. > D04A ANTIPRURITICS, INCL. ANTIHISTAMINES, ANESTHETICS, ETC. > D04AB Anesthetics for topical use > D04AB07 Pramocaine
- Target-based classification of drugs > Ion channels > Voltage-gated ion channels > Sodium channels > SCN1A
- Target-based classification of drugs > Ion channels > Voltage-gated ion channels > Sodium channels > SCN2A
- Target-based classification of drugs > Ion channels > Voltage-gated ion channels > Sodium channels > SCN3A
- Target-based classification of drugs > Ion channels > Voltage-gated ion channels > Sodium channels > SCN4A
- Target-based classification of drugs > Ion channels > Voltage-gated ion channels > Sodium channels > SCN5A
- Target-based classification of drugs > Ion channels > Voltage-gated ion channels > Sodium channels > SCN8A
- Target-based classification of drugs > Ion channels > Voltage-gated ion channels > Sodium channels > SCN9A
- Target-based classification of drugs > Ion channels > Voltage-gated ion channels > Sodium channels > SCN10A
- Target-based classification of drugs > Ion channels > Voltage-gated ion channels > Sodium channels > SCN11A

Comment
- ATC code: C05AD07 D04AB07
- Chemical structure group: DG00300
- Product (mixture): D11657<US>

Cross-references
- CAS: 637-58-1
- PubChem: 7847804
- ChEBI: 8358
- LigandBox: D00739
- J-GLOBAL: J327.481K
